TMEM33 (transmembrane protein 33)
Signalling relations curated in SPIKE. Organism: Homo sapiens.

- Interacts with: FTSJ1 (Y2H) [PMID 17145710]; NDN (Y2H) [PMID 17145710, 17353931]; ACTR3B (Y2H) [PMID 17145710]; MTNR1A (Y2H) [PMID 17145710]; PHLDA3 (Y2H) [PMID 17145710]; TSC22D1 (Y2H) [PMID 17145710]; RAB5IF (Y2H) [PMID 17145710]; PSMD6 (Y2H) [PMID 17145710]; PTP4A3 (Y2H) [PMID 17145710, 17353931]; EPB41 (Y2H) [PMID 17145710]; PPP1CB (Y2H) [PMID 17145710, 17353931]; BRF2 (Y2H) [PMID 17145710, 17353931]; IKBKE (Y2H) [PMID 17145710]